MNXR194097: reaction in the MetaNetX namespace

Reaction: acetyl-CoA + 6 malonyl-CoA + 6 H(+) = 6 CO2 + 7 CoA + nor-toralactone + 2 H2O
Mass and charge balanced.
Compounds:
- acetyl-CoA (MNXM1104266; chebi:57288), C23H34N7O17P3S, charge -4, SMILES CC(=O)SCCNC(=O)CCNC(=O)[C@H](O)C(C)(C)COP(=O)([O-])OP(=O)([O-])OC[C@H]1O[C@@H](N2C=NC3=C2N=CN=C3N)[C@H](O)[C@@H]1OP(=O)([O-])[O-]
- malonyl-CoA (MNXM1106093; chebi:57384), C24H33N7O19P3S, charge -5, SMILES CC(C)(COP(=O)([O-])OP(=O)([O-])OC[C@H]1O[C@@H](N2C=NC3=C2N=CN=C3N)[C@H](O)[C@@H]1OP(=O)([O-])[O-])[C@@H](O)C(=O)NCCC(=O)NCCSC(=O)CC(=O)[O-]
- H(+) (MNXM1; mnx:PROTON), H, charge 1, SMILES [H+]
- CO2 (MNXM13; chebi:16526), CO2, charge 0, SMILES O=C=O
- CoA (MNXM727276; chebi:57287), C21H32N7O16P3S, charge -4, SMILES CC(C)(COP(=O)([O-])OP(=O)([O-])OC[C@H]1O[C@@H](N2C=NC3=C2N=CN=C3N)[C@H](O)[C@@H]1OP(=O)([O-])[O-])[C@@H](O)C(=O)NCCC(=O)NCCS
- nor-toralactone (MNXM748200; chebi:146018), C14H10O5, charge 0, SMILES CC1=CC2=C(C(=O)O1)C(O)=C1C(O)=CC(O)=CC1=C2
- H2O (WATER; mnx:WATER), H2O, charge 0, SMILES [H]O[H]

The same reaction in each source database:
- Rhea 62892: 6 malonyl-CoA + acetyl-CoA + 6 H(+) = nor-toralactone + 6 CO2 + 7 CoA + 2 H2O
